RHEA:16373: pantothenate kinase (part 2 of 3)

Enzyme classification: EC 2.7.1.33, pantothenate kinase
Equation: (R)-pantothenate + ATP = (R)-4'-phosphopantothenate + ADP + H(+)
Left side:
- (R)-pantothenate: CHEBI:29032; formula C9H16NO5, charge -1; SMILES CC(C)(CO)[C@@H](O)C(=O)NCCC(=O)[O-]
- ATP [ATP(4−)]: CHEBI:30616; formula C10H12N5O13P3, charge -4; SMILES Nc1ncnc2c1ncn2[C@@H]1O[C@H](COP(=O)([O-])OP(=O)([O-])OP(=O)([O-])[O-])[C@@H](O)[C@H]1O
Right side:
- (R)-4'-phosphopantothenate [(R)-4'-phosphonatopantothenate(3−)]: CHEBI:10986; formula C9H15NO8P, charge -3; SMILES CC(C)(COP(=O)([O-])[O-])[C@@H](O)C(=O)NCCC(=O)[O-]
- ADP [ADP(3−)]: CHEBI:456216; formula C10H12N5O10P2, charge -3; SMILES Nc1ncnc2c1ncn2[C@@H]1O[C@H](COP(=O)([O-])OP(=O)([O-])[O-])[C@@H](O)[C@H]1O
- H(+) [hydron]: CHEBI:15378; formula H, charge 1; SMILES [H+]
Reaction SMILES (left to right): CC(C)(CO)[C@@H](O)C(=O)NCCC(=O)[O-].NC1=NC=NC2=C1N=CN2[C@@H]1O[C@H](COP(=O)([O-])OP(=O)([O-])OP(=O)([O-])[O-])[C@@H](O)[C@H]1O>>CC(C)(COP(=O)([O-])[O-])[C@@H](O)C(=O)NCCC(=O)[O-].NC1=NC=NC2=C1N=CN2[C@@H]1O[C@H](COP(=O)([O-])OP(=O)([O-])[O-])[C@@H](O)[C@H]1O.[H+]
Status: approved, chemically balanced.
Gene Ontology function: GO:0004594 pantothenate kinase activity
Cross-references: EcoCyc PANTOTHENATE-KIN-RXN; MetaCyc PANTOTHENATE-KIN-RXN; Reactome R-HSA-196857.4; Reactome R-HSA-199203.4; KEGG R03018

- Desulfosudis oleivorans (strain DSM 6200 / JCM 39069 / Hxd3) (Desulfococcus oleovorans): coaX, Type III pantothenate kinase (A8ZZH7; by sequence model)
- Desulfotalea psychrophila (strain LSv54 / DSM 12343): coaX, Type III pantothenate kinase (Q6AKW8; by sequence model)
- Desulfovibrio desulfuricans (strain ATCC 27774 / DSM 6949 / MB): coaX, Type III pantothenate kinase (B8J468; by sequence model)
- Dichelobacter nodosus (strain VCS1703A): coaX, Type III pantothenate kinase (A5EVK4; by sequence model)
- Dictyoglomus turgidum (strain DSM 6724 / Z-1310): coaX, Type III pantothenate kinase (B8E2Z9; by sequence model)
- Dinoroseobacter shibae (strain DSM 16493 / NCIMB 14021 / DFL 12): coaX, Type III pantothenate kinase (A8LIV9; by sequence model)
- Ectopseudomonas mendocina (strain ymp) (Pseudomonas mendocina): coaX, Type III pantothenate kinase (A4XZA6; by sequence model)
- Ehrlichia canis (strain Jake): coaX, Type III pantothenate kinase (Q3YSS7; by sequence model)
- Ehrlichia chaffeensis (strain ATCC CRL-10679 / Arkansas): coaX, Type III pantothenate kinase (Q2GFQ3; by sequence model)
- Ehrlichia ruminantium (strain Gardel): coaX, Type III pantothenate kinase (Q5FFD0; by sequence model)
- Ehrlichia ruminantium (strain Welgevonden): coaX, Type III pantothenate kinase (Q5HBZ7; by sequence model)
- Elusimicrobium minutum (strain Pei191): coaX, Type III pantothenate kinase (B2KBD0; by sequence model)
- Endomicrobium trichonymphae: coaX, Type III pantothenate kinase (B1GZU1; by sequence model)
- Enterobacter sp. (strain 638): coaA, Pantothenate kinase (A4W599; by sequence model)
- Enterococcus faecalis (strain ATCC 700802 / V583): coaA, Pantothenate kinase (Q839J7; by sequence model)
- Erwinia tasmaniensis (strain DSM 17950 / CFBP 7177 / CIP 109463 / NCPPB 4357 / Et1/99): coaA, Pantothenate kinase (B2VG89; by sequence model)
- Erythrobacter litoralis (strain HTCC2594): coaX, Type III pantothenate kinase (Q2NA81; by sequence model)
- Escherichia coli (strain 55989 / EAEC): coaA, Pantothenate kinase (B7LA72; by sequence model)
- Escherichia coli (strain K12 / DH10B): coaA, Pantothenate kinase (B1XBY1; by sequence model)
- Escherichia coli (strain K12 / MC4100 / BW2952): coaA, Pantothenate kinase (C5A0R9; by sequence model)
- Escherichia coli (strain K12): coaA, Pantothenate kinase (P0A6I3)
- Escherichia coli (strain SMS-3-5 / SECEC): coaA, Pantothenate kinase (B1LNT0; by sequence model)
- Escherichia coli (strain UTI89 / UPEC): coaA, Pantothenate kinase (Q1R5X9; by sequence model)
- Escherichia coli O127:H6 (strain E2348/69 / EPEC): coaA, Pantothenate kinase (B7UNV0; by sequence model)
- Escherichia coli O139:H28 (strain E24377A / ETEC): coaA, Pantothenate kinase (A7ZUJ0; by sequence model)
- Escherichia coli O157:H7: coaA, Pantothenate kinase (P0A6I5)
- Escherichia coli O17:K52:H18 (strain UMN026 / ExPEC): coaA, Pantothenate kinase (B7NFR9; by sequence model)
- Escherichia coli O1:K1 / APEC: coaA, Pantothenate kinase (A1AIF2; by sequence model)
- Escherichia coli O45:K1 (strain S88 / ExPEC): coaA, Pantothenate kinase (B7MIW5; by sequence model)
- Escherichia coli O6:H1 (strain CFT073 / ATCC 700928 / UPEC): coaA, Pantothenate kinase (P0A6I4)
- Escherichia coli O6:K15:H31 (strain 536 / UPEC): coaA, Pantothenate kinase (Q0TA86; by sequence model)
- Escherichia coli O7:K1 (strain IAI39 / ExPEC): coaA, Pantothenate kinase (B7NR61; by sequence model)
- Escherichia coli O8 (strain IAI1): coaA, Pantothenate kinase (B7M726; by sequence model)
- Escherichia coli O81 (strain ED1a): coaA, Pantothenate kinase (B7MR65; by sequence model)
- Escherichia coli O9:H4 (strain HS): coaA, Pantothenate kinase (A8A778; by sequence model)
- Escherichia fergusonii (strain ATCC 35469 / DSM 13698 / CCUG 18766 / IAM 14443 / JCM 21226 / LMG 7866 / NBRC 102419 / NCTC 12128 / CDC 0568-73): coaA, Pantothenate kinase (B7LUM3; by sequence model)
- Exiguobacterium artemiae (strain DSM 17290 / CCUG 55495 / CIP 109462 / JCM 13490 / 255-15) (Exiguobacterium sibiricum): coaX, Type III pantothenate kinase (B1YGQ7; by sequence model)
- Exiguobacterium sp. (strain ATCC BAA-1283 / AT1b): coaX, Type III pantothenate kinase (C4KZT8; by sequence model)
- Fervidobacterium nodosum (strain ATCC 35602 / DSM 5306 / Rt17-B1): coaX, Type III pantothenate kinase (A7HM80; by sequence model)
- Finegoldia magna (strain ATCC 29328 / DSM 20472 / WAL 2508) (Peptostreptococcus magnus): coaX, Type III pantothenate kinase (B0S218; by sequence model)
- Flavobacterium johnsoniae (strain ATCC 17061 / DSM 2064 / JCM 8514 / BCRC 14874 / CCUG 350202 / NBRC 14942 / NCIMB 11054 / UW101) (Cytophaga johnsonae): coaX, Type III pantothenate kinase (A5FK26; by sequence model)
- Flavobacterium psychrophilum (strain ATCC 49511 / DSM 21280 / CIP 103535 / JIP02/86): coaX, Type III pantothenate kinase (A6H2B4; by sequence model)
- Francisella tularensis subsp. holarctica (strain LVS): coaX2, Type III pantothenate kinase 2 (Q2A1V2; by sequence model); coaX1, Type III pantothenate kinase 1 (Q2A4C9; by sequence model)
- Francisella tularensis subsp. holarctica (strain OSU18): coaX2, Type III pantothenate kinase 2 (Q0BKJ6; by sequence model); coaX1, Type III pantothenate kinase 1 (Q0BMQ8; by sequence model)
- Francisella tularensis subsp. tularensis (strain FSC 198): coaX2, Type III pantothenate kinase 2 (Q14GK8; by sequence model); coaX1, Type III pantothenate kinase 1 (Q14JW3; by sequence model)
- Francisella tularensis subsp. tularensis (strain SCHU S4 / Schu 4): coaX2, Type III pantothenate kinase 2 (Q5NF55; by sequence model); coaX1, Type III pantothenate kinase 1 (Q5NIG0; by sequence model)
- Frankia alni (strain DSM 45986 / CECT 9034 / ACN14a): coaX, Type III pantothenate kinase (Q0RB90; by sequence model)
- Frankia casuarinae (strain DSM 45818 / CECT 9043 / HFP020203 / CcI3): coaX, Type III pantothenate kinase (Q2J4R7; by sequence model)
- Fusobacterium nucleatum subsp. nucleatum (strain ATCC 25586 / DSM 15643 / BCRC 10681 / CIP 101130 / JCM 8532 / KCTC 2640 / LMG 13131 / VPI 4355): coaX, Type III pantothenate kinase (Q8RFE4; by sequence model)
- Geobacillus kaustophilus (strain HTA426): coaX, Type III pantothenate kinase (Q5L3T0; by sequence model)
- Geobacillus sp. (strain WCH70): coaX, Type III pantothenate kinase (C5D391; by sequence model)
- Geobacillus thermodenitrificans (strain NG80-2): coaX, Type III pantothenate kinase (A4IJE6; by sequence model)
- Geobacter metallireducens (strain ATCC 53774 / DSM 7210 / GS-15): coaX, Type III pantothenate kinase (Q39U59; by sequence model)
- Geobacter sp. (strain M21): coaX, Type III pantothenate kinase (C6E791; by sequence model)
- Geobacter sulfurreducens (strain ATCC 51573 / DSM 12127 / PCA): coaX, Type III pantothenate kinase (Q74BU2; by sequence model)
- Geotalea daltonii (strain DSM 22248 / JCM 15807 / FRC-32) (Geobacter daltonii): coaX, Type III pantothenate kinase (B9LZI6; by sequence model)
- Geotalea uraniireducens (strain Rf4) (Geobacter uraniireducens): coaX, Type III pantothenate kinase (A5G5C1; by sequence model)
- Gillisella ampelina (strain ATCC BAA-846 / DSM 112012 / S4) (Agrobacterium vitis): coaA, Pantothenate kinase (B9JXX1; by sequence model)
- Gloeobacter violaceus (strain ATCC 29082 / PCC 7421): coaX, Type III pantothenate kinase (Q7NCI5; by sequence model)
- Gluconobacter oxydans (strain 621H) (Gluconobacter suboxydans): coaX, Type III pantothenate kinase (Q5FUV0; by sequence model)
- Granulibacter bethesdensis (strain ATCC BAA-1260 / CGDNIH1): coaX, Type III pantothenate kinase (Q0BSL7; by sequence model)
- Haemophilus ducreyi (strain 35000HP / ATCC 700724): coaA, Pantothenate kinase (Q7VPK9; by sequence model)
- Haemophilus influenzae (strain ATCC 51907 / DSM 11121 / KW20 / Rd): coaA, Pantothenate kinase (P44793)
- Hahella chejuensis (strain KCTC 2396): coaX, Type III pantothenate kinase (Q2S8Z5; by sequence model)
- Halalkalibacterium halodurans (strain ATCC BAA-125 / DSM 18197 / FERM 7344 / JCM 9153 / C-125) (Bacillus halodurans): coaA, Pantothenate kinase (Q9K8X7); coaX, Type III pantothenate kinase (Q9KGH5; by sequence model)
- Halorhodospira halophila (strain DSM 244 / SL1) (Ectothiorhodospira halophila (strain DSM 244 / SL1)): coaX, Type III pantothenate kinase (A1WVD8; by sequence model)
- Halothermothrix orenii (strain H 168 / OCM 544 / DSM 9562): coaX, Type III pantothenate kinase (B8D075; by sequence model)
- Hamiltonella defensa subsp. Acyrthosiphon pisum (strain 5AT): coaA, Pantothenate kinase (C4K6Z7; by sequence model)
- Helicobacter hepaticus (strain ATCC 51449 / 3B1): coaX, Type III pantothenate kinase (Q7VJU3; by sequence model)
- Helicobacter pylori (strain ATCC 700392 / 26695) (Campylobacter pylori): coaX, Type III pantothenate kinase (O25533)
- Helicobacter pylori (strain HPAG1): coaX, Type III pantothenate kinase (Q1CT10; by sequence model)
- Helicobacter pylori (strain J99 / ATCC 700824) (Campylobacter pylori J99): coaX, Type III pantothenate kinase (Q9ZKY6; by sequence model)
- Herminiimonas arsenicoxydans: coaX, Type III pantothenate kinase (A4G9B3; by sequence model)
- Histophilus somni (strain 129Pt) (Haemophilus somnus): coaA, Pantothenate kinase (Q0I1U8; by sequence model)
- Histophilus somni (strain 2336) (Haemophilus somnus): coaA, Pantothenate kinase (B0UV22; by sequence model)
- Hydrogenovibrio crunogenus (strain DSM 25203 / XCL-2) (Thiomicrospira crunogena): coaX, Type III pantothenate kinase (Q31E86; by sequence model)
- Hyphomonas neptunium (strain ATCC 15444): coaX, Type III pantothenate kinase (Q0C1C9; by sequence model)
- Idiomarina loihiensis (strain ATCC BAA-735 / DSM 15497 / L2-TR): coaX, Type III pantothenate kinase (Q5QY78; by sequence model)
- Jannaschia sp. (strain CCS1): coaX, Type III pantothenate kinase (Q28T47; by sequence model)
- Janthinobacterium sp. (strain Marseille) (Minibacterium massiliensis): coaX, Type III pantothenate kinase (A6T332; by sequence model)
- Klebsiella pneumoniae subsp. pneumoniae (strain ATCC 700721 / MGH 78578): coaA, Pantothenate kinase (A6TGN1; by sequence model)
- Klebsiella variicola (strain 342) (Klebsiella pneumoniae): coaA, Pantothenate kinase (B5XYG3; by sequence model)
- Koribacter versatilis (strain Ellin345): coaX, Type III pantothenate kinase (Q1IVF9; by sequence model)
- Kosmotoga olearia (strain ATCC BAA-1733 / DSM 21960 / TBF 19.5.1): coaX, Type III pantothenate kinase (C5CFU0; by sequence model)
- Lachnoclostridium phytofermentans (strain ATCC 700394 / DSM 18823 / ISDg) (Clostridium phytofermentans): coaX, Type III pantothenate kinase (A9KHE4; by sequence model)
- Lacticaseibacillus casei (strain BL23) (Lactobacillus casei): coaA, Pantothenate kinase (B3W953; by sequence model)
- Lacticaseibacillus paracasei (strain ATCC 334 / BCRC 17002 / CCUG 31169 / CIP 107868 / KCTC 3260 / NRRL B-441) (Lactobacillus paracasei): coaA, Pantothenate kinase (Q036Y4; by sequence model)
- Lactiplantibacillus plantarum (strain ATCC BAA-793 / NCIMB 8826 / WCFS1) (Lactobacillus plantarum): coaA, Pantothenate kinase (Q88Y75)
- Lactococcus lactis subsp. cremoris (strain MG1363): coaA, Pantothenate kinase (A2RK41; by sequence model)
- Lactococcus lactis subsp. cremoris (strain SK11): coaA, Pantothenate kinase (Q02YD2; by sequence model)
- Lactococcus lactis subsp. lactis (strain IL1403) (Streptococcus lactis): coaA, Pantothenate kinase (Q9CFM3)
- Laribacter hongkongensis (strain HLHK9): coaX, Type III pantothenate kinase (C1D6Y0; by sequence model)
- Latilactobacillus sakei subsp. sakei (strain 23K) (Lactobacillus sakei subsp. sakei): coaA, Pantothenate kinase (Q38ZE2; by sequence model)
- Lawsonia intracellularis (strain PHE/MN1-00): coaX, Type III pantothenate kinase (Q1MS79; by sequence model)
- Legionella pneumophila (strain Corby): coaX, Type III pantothenate kinase (A5IG02; by sequence model)
- Legionella pneumophila (strain Lens): coaX, Type III pantothenate kinase (Q5WXZ6; by sequence model)
- Legionella pneumophila (strain Paris): coaX, Type III pantothenate kinase (Q5X6J2; by sequence model)
- Legionella pneumophila subsp. pneumophila (strain Philadelphia 1 / ATCC 33152 / DSM 7513): coaX, Type III pantothenate kinase (Q5ZX22; by sequence model)
- Leifsonia xyli subsp. xyli (strain CTCB07): coaA, Pantothenate kinase (Q6AD31; by sequence model)
- Leptospira borgpetersenii serovar Hardjo-bovis (strain JB197): coaX, Type III pantothenate kinase (Q04V79; by sequence model)
- Leptospira borgpetersenii serovar Hardjo-bovis (strain L550): coaX, Type III pantothenate kinase (Q04Y97; by sequence model)
- Leptospira interrogans serogroup Icterohaemorrhagiae serovar Lai (strain 56601): coaX, Type III pantothenate kinase (Q8F7V9; by sequence model)
- Leptospira interrogans serogroup Icterohaemorrhagiae serovar copenhageni (strain Fiocruz L1-130): coaX, Type III pantothenate kinase (Q72NP0; by sequence model)
- Leptothrix cholodnii (strain ATCC 51168 / LMG 8142 / SP-6) (Leptothrix discophora (strain SP-6)): coaX, Type III pantothenate kinase (B1Y6R5; by sequence model)
- Levilactobacillus brevis (strain ATCC 367 / BCRC 12310 / CIP 105137 / JCM 1170 / LMG 11437 / NCIMB 947 / NCTC 947) (Lactobacillus brevis): coaA, Pantothenate kinase (Q03PP4; by sequence model)
- Ligilactobacillus salivarius (strain UCC118) (Lactobacillus salivarius): coaA, Pantothenate kinase (Q1WRY7; by sequence model)
- Limosilactobacillus fermentum (strain NBRC 3956 / LMG 18251) (Lactobacillus fermentum): coaA, Pantothenate kinase (B2GEA0; by sequence model)
- Limosilactobacillus reuteri (strain DSM 20016) (Lactobacillus reuteri): coaA, Pantothenate kinase (A5VLY5; by sequence model)
- Limosilactobacillus reuteri subsp. reuteri (strain JCM 1112) (Lactobacillus reuteri): coaA, Pantothenate kinase (B2G996; by sequence model)
- Listeria innocua serovar 6a (strain ATCC BAA-680 / CLIP 11262): coaA, Pantothenate kinase (Q92D94); coaX, Type III pantothenate kinase (Q92F54; by sequence model)
- Listeria monocytogenes serotype 4a (strain HCC23): coaA, Pantothenate kinase (B8DEL2; by sequence model); coaX, Type III pantothenate kinase (B8DGK4; by sequence model)
- Listeria monocytogenes serotype 4b (strain CLIP80459): coaX, Type III pantothenate kinase (C1KYF4; by sequence model); coaA, Pantothenate kinase (C1L1J5; by sequence model)
- Listeria monocytogenes serotype 4b (strain F2365): coaA, Pantothenate kinase (Q721P1; by sequence model); coaX, Type III pantothenate kinase (Q724J2; by sequence model)
- Listeria monocytogenes serovar 1/2a (strain ATCC BAA-679 / EGD-e): coaA, Pantothenate kinase (Q8Y8I0); coaX, Type III pantothenate kinase (Q8YAC5; by sequence model)
- Listeria welshimeri serovar 6b (strain ATCC 35897 / DSM 20650 / CCUG 15529 / CIP 8149 / NCTC 11857 / SLCC 5334 / V8): coaX, Type III pantothenate kinase (A0AF20; by sequence model); coaA, Pantothenate kinase (A0AH37; by sequence model)
- Magnetococcus marinus (strain ATCC BAA-1437 / JCM 17883 / MC-1): coaX, Type III pantothenate kinase (A0L7P3; by sequence model)
- Malacoplasma penetrans (strain HF-2) (Mycoplasma penetrans): coaX, Type III pantothenate kinase (Q8EUB0; by sequence model)
- Mannheimia succiniciproducens (strain KCTC 0769BP / MBEL55E): coaA, Pantothenate kinase (Q65QG5; by sequence model)
- Maricaulis maris (strain MCS10) (Caulobacter maris): coaX, Type III pantothenate kinase (Q0APX5; by sequence model)
- Marinobacter nauticus (strain ATCC 700491 / DSM 11845 / VT8) (Marinobacter aquaeolei): coaX, Type III pantothenate kinase (A1TYI2; by sequence model)
- Marinomonas sp. (strain MWYL1): coaX, Type III pantothenate kinase (A6W3A7; by sequence model)
- Mesorhizobium japonicum (strain LMG 29417 / CECT 9101 / MAFF 303099) (Mesorhizobium loti (strain MAFF 303099)): coaA, Pantothenate kinase (Q98CS9; by sequence model)
- Methylacidiphilum infernorum (isolate V4) (Methylokorus infernorum (strain V4)): coaX, Type III pantothenate kinase (B3DWU5; by sequence model)
- Methylibium petroleiphilum (strain ATCC BAA-1232 / LMG 22953 / PM1): coaX, Type III pantothenate kinase (A2SLA5; by sequence model)
- Methylobacillus flagellatus (strain ATCC 51484 / DSM 6875 / VKM B-1610 / KT): coaX, Type III pantothenate kinase (Q1GZJ0; by sequence model)
- Methylococcus capsulatus (strain ATCC 33009 / NCIMB 11132 / Bath): coaX, Type III pantothenate kinase (Q607I0; by sequence model)
- Moorella thermoacetica (strain ATCC 39073 / JCM 9320): coaX, Type III pantothenate kinase (Q2RM55; by sequence model)
- Mycobacterium avium (strain 104): coaX, Type III pantothenate kinase (A0QA95; by sequence model)
- Mycobacterium bovis (strain ATCC BAA-935 / AF2122/97): coaA, Pantothenate kinase (P63811); coaX, Type III pantothenate kinase (Q7TW42; by sequence model)
- Mycobacterium bovis (strain BCG / Pasteur 1173P2): coaA, Pantothenate kinase (A1KHN2; by sequence model); coaX, Type III pantothenate kinase (A1KPT5; by sequence model)
- Mycobacterium bovis (strain BCG / Tokyo 172 / ATCC 35737 / TMC 1019): coaX, Type III pantothenate kinase (C1AI58; by sequence model); coaA, Pantothenate kinase (C1AM86; by sequence model)
- Mycobacterium leprae (strain Br4923): coaA, Pantothenate kinase (B8ZSH3; by sequence model); coaX, Type III pantothenate kinase (B8ZU51; by sequence model)
- Mycobacterium leprae (strain TN): coaX, Type III pantothenate kinase (Q9CD56; by sequence model); coaA, Pantothenate kinase (Q9X795)
- Mycobacterium marinum (strain ATCC BAA-535 / M): coaX, Type III pantothenate kinase (B2HJ44; by sequence model); coaA, Pantothenate kinase (B2HT62; by sequence model)
- Mycobacterium sp. (strain JLS): coaA, Pantothenate kinase (A3Q4Q8; by sequence model); coaX, Type III pantothenate kinase (A3Q6Y3; by sequence model)
- Mycobacterium sp. (strain KMS): coaA, Pantothenate kinase (A1UKP2; by sequence model); coaX, Type III pantothenate kinase (A1UMH8; by sequence model)
- Mycobacterium sp. (strain MCS): coaX, Type III pantothenate kinase (Q1B2M0; by sequence model); coaA, Pantothenate kinase (Q1B4E6; by sequence model)
- Mycobacterium tuberculosis (strain ATCC 25177 / H37Ra): coaA, Pantothenate kinase (A5U1D9; by sequence model); coaX, Type III pantothenate kinase (A5U8S5; by sequence model)
- Mycobacterium tuberculosis (strain ATCC 25618 / H37Rv): coaX, Type III pantothenate kinase (P9WPA1; by sequence model); coaA, Pantothenate kinase (P9WPA7)
- Mycobacterium tuberculosis (strain CDC 1551 / Oshkosh): coaX, Type III pantothenate kinase (P9WPA0; by sequence model); coaA, Pantothenate kinase (P9WPA6)
- Mycobacterium ulcerans (strain Agy99): coaA, Pantothenate kinase (A0PKS1; by sequence model); coaX, Type III pantothenate kinase (A0PV48; by sequence model)
- Mycobacteroides abscessus (strain ATCC 19977 / DSM 44196 / CCUG 20993 / CIP 104536 / JCM 13569 / NCTC 13031 / TMC 1543 / L948) (Mycobacterium abscessus): coaX, Type III pantothenate kinase (B1MGV8; by sequence model); coaA, Pantothenate kinase (B1MKN0; by sequence model)
- Mycolicibacterium gilvum (strain PYR-GCK) (Mycobacterium gilvum (strain PYR-GCK)): coaX, Type III pantothenate kinase (A4T5N5; by sequence model); coaA, Pantothenate kinase (A4T9A9; by sequence model)
- Mycolicibacterium paratuberculosis (strain ATCC BAA-968 / K-10) (Mycobacterium paratuberculosis): coaA, Pantothenate kinase (Q73WG0; by sequence model); coaX, Type III pantothenate kinase (Q743Y3; by sequence model)
- Mycolicibacterium smegmatis (strain ATCC 700084 / mc(2)155) (Mycobacterium smegmatis): coaA, Pantothenate kinase (A0R2V9; by sequence model); coaX, Type III pantothenate kinase (A0R579; by sequence model)
- Mycolicibacterium vanbaalenii (strain DSM 7251 / JCM 13017 / BCRC 16820 / KCTC 9966 / NRRL B-24157 / PYR-1) (Mycobacterium vanbaalenii): coaA, Pantothenate kinase (A1TE33; by sequence model); coaX, Type III pantothenate kinase (A1TG33; by sequence model)
- Mycoplasma mobile (strain ATCC 43663 / 163K / NCTC 11711) (Mesomycoplasma mobile): coaX, Type III pantothenate kinase (Q6KH54; by sequence model)
- Mycoplasmopsis synoviae (strain 53) (Mycoplasma synoviae): coaX, Type III pantothenate kinase (Q4A743; by sequence model)
- Myxococcus xanthus (strain DK1622): coaX, Type III pantothenate kinase (Q1D4U7; by sequence model); coaA, Pantothenate kinase (Q1D9X8; by sequence model)
- Neisseria gonorrhoeae (strain ATCC 700825 / FA 1090): birA/coaX, Bifunctional enzyme BirA/CoaX (Q5F5C8)
- Neisseria meningitidis serogroup A / serotype 4A (strain DSM 15465 / Z2491): birA/coaX, Bifunctional enzyme BirA/CoaX (Q9JWI7)
- Neisseria meningitidis serogroup B (strain ATCC BAA-335 / MC58): birA/coaX, Bifunctional enzyme BirA/CoaX (Q9JXF1)
- Nitratidesulfovibrio vulgaris (strain ATCC 29579 / DSM 644 / CCUG 34227 / NCIMB 8303 / VKM B-1760 / Hildenborough) (Desulfovibrio vulgaris): coaX, Type III pantothenate kinase (Q72F93; by sequence model)
- Nitratidesulfovibrio vulgaris (strain DP4) (Desulfovibrio vulgaris): coaX, Type III pantothenate kinase (A1VGV6; by sequence model)
- Nitratidesulfovibrio vulgaris (strain DSM 19637 / Miyazaki F) (Desulfovibrio vulgaris): coaX, Type III pantothenate kinase (B8DMB1; by sequence model)
- Nitrobacter hamburgensis (strain DSM 10229 / NCIMB 13809 / X14): coaA, Pantothenate kinase (Q1QRW8; by sequence model)
- Nitrobacter winogradskyi (strain ATCC 25391 / DSM 10237 / CIP 104748 / NCIMB 11846 / Nb-255): coaA, Pantothenate kinase (Q3SWF3; by sequence model)
- Nitrosococcus oceani (strain ATCC 19707 / BCRC 17464 / JCM 30415 / NCIMB 11848 / C-107): coaX, Type III pantothenate kinase (Q3JEM4; by sequence model)
- Nitrosomonas europaea (strain ATCC 19718 / CIP 103999 / KCTC 2705 / NBRC 14298): coaX, Type III pantothenate kinase (Q82S93; by sequence model)
- Nitrosomonas eutropha (strain DSM 101675 / C91 / Nm57): coaX, Type III pantothenate kinase (Q0AJF4; by sequence model)
- Nitrosospira multiformis (strain ATCC 25196 / NCIMB 11849 / C 71): coaX, Type III pantothenate kinase (Q2Y796; by sequence model)
- Nocardia farcinica (strain IFM 10152): coaA, Pantothenate kinase (Q5YQ72; by sequence model); coaX, Type III pantothenate kinase (Q5Z2U1; by sequence model)
- Nocardioides sp. (strain ATCC BAA-499 / JS614): coaX, Type III pantothenate kinase (A1SDX1; by sequence model); coaA, Pantothenate kinase (A1SF33; by sequence model)
- Nostoc sp. (strain PCC 7120 / SAG 25.82 / UTEX 2576): coaX, Type III pantothenate kinase (Q8YQD7; by sequence model)
- Novosphingobium aromaticivorans (strain ATCC 700278 / DSM 12444 / CCUG 56034 / CIP 105152 / NBRC 16084 / F199): coaX, Type III pantothenate kinase (Q2G601; by sequence model)
- Oceanobacillus iheyensis (strain DSM 14371 / CIP 107618 / JCM 11309 / KCTC 3954 / HTE831): coaW, Type II pantothenate kinase (Q8EN08; by sequence model); coaX, Type III pantothenate kinase (Q8EU15; by sequence model)
- Oleidesulfovibrio alaskensis (strain ATCC BAA-1058 / DSM 17464 / G20) (Desulfovibrio alaskensis): coaX, Type III pantothenate kinase (Q316Q1; by sequence model)
- Oryza sativa subsp. japonica (Rice): Os09g0533100, Pantothenate kinase 2 (Q0J035; physiological direction left-to-right; by similarity); Os06g0207000, Pantothenate kinase 1 (Q69TF4)
- Paenarthrobacter aurescens (strain TC1): coaA, Pantothenate kinase (A1R8P8; by sequence model)
- Paraburkholderia phymatum (strain DSM 17167 / CIP 108236 / LMG 21445 / STM815) (Burkholderia phymatum): coaX, Type III pantothenate kinase (B2JKK7; by sequence model)
- Paraburkholderia phytofirmans (strain DSM 17436 / LMG 22146 / PsJN) (Burkholderia phytofirmans): coaX, Type III pantothenate kinase (B2SWX0; by sequence model)
- Paraburkholderia xenovorans (strain LB400): coaX, Type III pantothenate kinase (Q146G6; by sequence model)
- Paracidovorax citrulli (strain AAC00-1) (Acidovorax citrulli): coaX, Type III pantothenate kinase (A1TUS2; by sequence model)
- Paracoccus denitrificans (strain Pd 1222): coaX, Type III pantothenate kinase (A1B477; by sequence model)
- Parafrankia sp. (strain EAN1pec): coaX, Type III pantothenate kinase (A8LCM4; by sequence model)
- Paramagnetospirillum magneticum (strain ATCC 700264 / AMB-1) (Magnetospirillum magneticum): coaX, Type III pantothenate kinase (Q2W3J9; by sequence model)
- Parvibaculum lavamentivorans (strain DS-1 / DSM 13023 / NCIMB 13966): coaA, Pantothenate kinase (A7HSG6; by sequence model)
- Pasteurella multocida (strain Pm70): coaA, Pantothenate kinase (P57967)
- Pectobacterium atrosepticum (strain SCRI 1043 / ATCC BAA-672) (Erwinia carotovora subsp. atroseptica): coaA, Pantothenate kinase (Q6DAN8; by sequence model)
- Pectobacterium carotovorum subsp. carotovorum (strain PC1): coaA, Pantothenate kinase (C6DHQ6; by sequence model)
- Pelagibacter ubique (strain HTCC1062): coaX, Type III pantothenate kinase (Q4FM76; by sequence model)
- Pelobacter propionicus (strain DSM 2379 / NBRC 103807 / OttBd1): coaX, Type III pantothenate kinase (A1ALR6; by sequence model)
- Pelotomaculum thermopropionicum (strain DSM 13744 / JCM 10971 / SI): coaX, Type III pantothenate kinase (A5D5P9; by sequence model)
- Persephonella marina (strain DSM 14350 / EX-H1): coaX, Type III pantothenate kinase (C0QU76; by sequence model)
- Petrotoga mobilis (strain DSM 10674 / SJ95): coaX, Type III pantothenate kinase (A9BIX4; by sequence model)
- Phenylobacterium zucineum (strain HLK1): coaX, Type III pantothenate kinase (B4RC03; by sequence model)
- Phocaeicola vulgatus (strain ATCC 8482 / DSM 1447 / JCM 5826 / CCUG 4940 / NBRC 14291 / NCTC 11154) (Bacteroides vulgatus): coaX, Type III pantothenate kinase (A6L3F8; by sequence model)
